Relations of Homo sapiens diquat in Comparative Toxicogenomics Database, through Pathway Commons

diquat is used to produce hydrogen peroxide; hydroxyl; superoxide.
diquat reacts with diaziquone; paraquat.